Organism: Homo sapiens
Category: Metabolite Pathway / Metabolic

## Summary
Pamidronic acid is a drug that is not metabolized by the human body as determined by current research and biotransformer analysis. Pamidronic acid passes through the liver and is then excreted from the body mainly through the kidney.

## Compounds and other labels in the diagram
Liver

## References
PMID 29126136

Pathway: Pamidronic acid Drug Metabolism (SMP0130679, PW132347)